Schematic diagram of the effects of erythromycin (EM) on interleukin-1B (IL-1B) and lipopolysaccharide (LPS)–induced catabolic gene expressions in chondrocytes
The Chondroprotective Role of Erythromycin in a Murine Joint Destruction Model. Tomoya Uchimura, et al. Cartilage. 2016 Oct;7(4):373-387. PMC5029567, F8

Schematic diagram of the effects of erythromycin (EM) on interleukin-1β (IL-1β) and lipopolysaccharide (LPS)–induced catabolic gene expressions in chondrocytes. IL-1β signaling and Toll like receptor 4 (TLR4) signaling form a positive regulatory loop activate the NF-κB pathway and the expression of catabolic gene such as matrix metalloproteinases (MMPs) or inducible nitric oxide synthase (iNOS). EM inhibits the nucleus translocation of NF-κB/p65 protein, and MMPs and iNOS expression as well as the positive loop between IL-1β and TLR4.

Candidate Homo sapiens genes, from OCR of the figure and alias matching: NFKB1, IL1B, TNMD, TLR4
